# C1x-C2x:*-*:C2y+C7x-C2y+C7x; C2y-C1y:*-*:C1b+C2y+O7x-C1b+C2y+O7x
KEGG reaction class RC02503 (atom-type changes at the reaction centre, the different atoms and the matched atoms)

## Substrate-product pairs
- 3-Methylmuconolactone / 4-Methyl-3-oxoadipate-enol-lactone

## Reactions
- 3-Methylmuconolactone <=> 4-Methyl-3-oxoadipate-enol-lactone (R09225)

## Pathways
- Toluene degradation (rn00623)
- Microbial metabolism in diverse environments (rn01120)
- Degradation of aromatic compounds (rn01220)
